Dimethyl selenide
KEGG compound C02535

Properties
* Formula: C2H6Se
* Exact mass: 109.9635
* Mol weight: 109.04

Reactions
* S-Adenosyl-L-methionine + Methaneselenol <=> S-Adenosyl-L-homocysteine + Dimethyl selenide (R09369, EC 2.1.1.-)
* S-Adenosyl-L-methionine + Dimethyl selenide <=> S-Adenosyl-L-homocysteine + Trimethylselenonium (R09370, EC 2.1.1.96)

Pathways
* Selenocompound metabolism (map00450)

Cross-references
* CAS: 593-79-3
* PubChem: 5542
* ChEBI: 4610
* KNApSAcK: C00033776
* J-GLOBAL: J6.769E
